BGC945
Mus musculus, Comparative Toxicogenomics Database, MeSH C504662

BGC945 binds to protein:
- Folr1 (PMID 16357184)

BGC945 results in decreased activity of protein:
- Tyms (PMID 16357184)

Interactions in context:
- BGC945 binds to and results in decreased activity of SLC19A1 protein (PMID 16357184)
